MNXR168135: reaction in the MetaNetX namespace

Reaction: 1-heptadecanoyl-sn-glycero-3-phosphate + (5Z,8Z,11Z,14Z)-eicosatetraenoyl-CoA = 1-heptadecanoyl-2-(5Z,8Z,11Z,14Z)-eicosatetraenoyl-sn-glycero-3-phosphate + CoA
Mass and charge balanced.

The same reaction in each source database:
- Rhea 42220: 1-heptadecanoyl-sn-glycero-3-phosphate + (5Z,8Z,11Z,14Z)-eicosatetraenoyl-CoA = 1-heptadecanoyl-2-(5Z,8Z,11Z,14Z)-eicosatetraenoyl-sn-glycero-3-phosphate + CoA
